6-(4-(3-(2-methylpyrrolidin-1-yl)propoxy)phenyl)-2H-pyridazin-3-one
Homo sapiens, Comparative Toxicogenomics Database, MeSH C561238

6-(4-(3-(2-methylpyrrolidin-1-yl)propoxy)phenyl)-2H-pyridazin-3-one binds to protein:
- HRH3 (PMID 21634396)

Interactions in context:
- 6-(4-(3-(2-methylpyrrolidin-1-yl)propoxy)phenyl)-2H-pyridazin-3-one inhibits the reaction [alpha-methylhistamine promotes the reaction [Guanosine Triphosphate binds to HRH3 protein]] (PMID 21634396)
